Reaction catalysed:
- 6-(alpha-D-glucose-1-phospho)-alpha-D-mannosyl derivative + H2O = alpha-D-mannose derivative + alpha-D-glucose 1-phosphate + H(+)
Rhea reactions: 6-(alpha-D-glucose-1-phospho)-alpha-D-mannosyl derivative + H2O = alpha-D-mannose derivative + alpha-D-glucose 1-phosphate + H(+) (RHEA:18045)

This is EC 3.1.4.51, glucose-1-phospho-D-mannosylglycoprotein phosphodiesterase.
Other names: alpha-glucose-1-phosphate phosphodiesterase
Class: Hydrolases (EC 3.-.-.-) > Acting on ester bonds (EC 3.1.-.-) > Phosphoric diester hydrolases (EC 3.1.4.-)
Comments:
- This enzyme is specific for the product of EC 2.7.8.19.
